Curated chemical-gene interactions, Comparative Toxicogenomics Database
Organism: Mus musculus

Interactions in context:
- the compound binds to and results in increased activity of NR1I2 protein (PMID 21115097)

Compound: flutolanil (MeSH C475882)
